A compound

Properties
* Formula: C12H8O3
* Exact mass: 200.0473
* Mol weight: 200.1901

Name of this compound: 5-Methylangelicin
KEGG compound C19444

Cross-references
* CAS: 73459-03-7
* PubChem: 124490116
* ChEBI: 82483
